Pathway figure: Graphic depiction of the gene engineering strategy and glycoproteomics workflow
Paper: Exploring Regulation of Protein O-Glycosylation in Isogenic Human HEK293 Cells by Differential O-Glycoproteomics. Yoshiki Narimatsu, et al. Mol Cell Proteomics. 2019 Jul;18(7):1396-1409. PMC6601209, Fig. 1
Automatic matches of the figure's words to Homo sapiens gene names (unchecked): NTT, C1GALT1, GALNT1, GALNT2, GALNT3, GALNT7, GALNT10, GALNT11, GALNT4, GALNT5, GALNT8, GALNT9, GALNT12, GALNT13, GALNT14, GALNT16

Caption: Graphic depiction of the gene engineering strategy and glycoproteomics workflow. A, Evaluation of expressed repertoire of GALNTs in HEK293 cells assessed by RNAseq analysis (top) and enzyme protein expression by ICC with mAbs (below). B, Depiction of the biosynthetic pathway of core1 O-glycosylation and the genes targeted for generation of isogenic HEK293SC and HEK293WT with KO of GALNT1, T2, T3, T7, T10, or T11. C, Depiction of the quantitative glycoproteomics workflow using dimethyl labeling. Trypsin digests from total cell lysates of paired isogenic HEK293SC and HEK293SCΔT were labeled with “light” (L) and “medium” (M) isotopes, respectively, mixed and GalNAc-glycopeptides enriched on a long VVA column, and Labeled glycopeptides were analyzed by nLC-MS/MS.
